Comprehensive Metabolic Profiling of Euphorbiasteroid in Rats by Integrating UPLC-Q/TOF-MS and NMR as Well as Microbial Biotransformation
Comprehensive Metabolic Profiling of Euphorbiasteroid in Rats by Integrating UPLC-Q/TOF-MS and NMR as Well as Microbial Biotransformation. Sijia Xiao, et al. Metabolites. 2022 Sep;12(9):830. PMC9504842, F10

The proposed metabolic pathway of euphorbiasteroid in rats (Ⅱ).
